C3AR1
Type: protein
Organism: Homo sapiens
Identifier: Q16581
Protein name: C3a anaphylatoxin chemotactic receptor

Targets:
C3AR1 up-regulates Chemotaxis (phenotype) (indirect). PMID 9108406
C3AR1 up-regulates Inflammation (phenotype) (indirect). PMID 9108406
C3AR1 up-regulates Vascular_Permeability (phenotype) (indirect). PMID 10984054